hepatocyte nuclear factor 4
KEGG ortholog K08704
Symbol: NR2A4, Hnf4

Functional classification:
KEGG Orthology (KO) > Brite Hierarchies > Protein families: genetic information processing > Transcription factors
KEGG Orthology (KO) > Brite Hierarchies > Protein families: signaling and cellular processes > Nuclear receptors
Transcription factors > Eukaryotic type > Zinc finger > Cys4 hepatocyte nuclear factor 4-like
Nuclear receptors > 2. Hepatocyte nuclear factor 4 like > 2A. Hepatocyte nuclear factor 4 receptor

Genes in model organisms:
Drosophila melanogaster (fruit fly): Hnf4
Caenorhabditis elegans (nematode): nhr-68, nhr-32, nhr-49

References:
Zhong W et al. The expression pattern of a Drosophila homolog to the mouse transcription factor HNF-4 suggests a determinative role in gut formation. EMBO J 12:537-44 (1993) PMID:8440243
